Thiamine diphosphate biosynthesis in Pseudomonas fluorescens (strain Pf0-1)

Class: Cofactor biosynthesis

Member: Phosphomethylpyrimidine synthase, gene thiC (Pfl01_0492), UniProt Q3KJ20, EC 4.1.99.17
  5-amino-1-(5-phospho-beta-D-ribosyl)imidazole + S-adenosyl-L-methionine = 4-amino-2-methyl-5-(phosphooxymethyl)pyrimidine + CO + 5'-deoxyadenosine + formate + L-methionine + 3 H(+) [RHEA:24840]
  Cofactors: [4Fe-4S] cluster
  Evidence for the pathway: by sequence model
Member: Thiazole synthase, gene thiG (Pfl01_5330), UniProt Q3K587, EC 2.8.1.10
  [ThiS sulfur-carrier protein]-C-terminal-Gly-aminoethanethioate + 2-iminoacetate + 1-deoxy-D-xylulose 5-phosphate = [ThiS sulfur-carrier protein]-C-terminal Gly-Gly + 2-[(2R,5Z)-2-carboxy-4-methylthiazol-5(2H)-ylidene]ethyl phosphate + 2 H2O + H(+) [RHEA:26297]
  Location: Cytoplasm
  Evidence for the pathway: by sequence model
Member: tRNA sulfurtransferase, gene thiI (Pfl01_0346), UniProt Q3KJG6, EC 2.8.1.4
  [ThiI sulfur-carrier protein]-S-sulfanyl-L-cysteine + a uridine in tRNA + 2 reduced [2Fe-2S]-[ferredoxin] + ATP + H(+) = [ThiI sulfur-carrier protein]-L-cysteine + a 4-thiouridine in tRNA + 2 oxidized [2Fe-2S]-[ferredoxin] + AMP + diphosphate [RHEA:24176]
  [ThiS sulfur-carrier protein]-C-terminal Gly-Gly-AMP + S-sulfanyl-L-cysteinyl-[cysteine desulfurase] + AH2 = [ThiS sulfur-carrier protein]-C-terminal-Gly-aminoethanethioate + L-cysteinyl-[cysteine desulfurase] + A + AMP + 2 H(+) [RHEA:43340]
  Location: Cytoplasm
  Evidence for the pathway: by sequence model

Sub-pathway: thiamine phosphate from 4-amino-2-methyl-5-diphosphomethylpyrimidine and 4-methyl-5-(2-phosphoethyl)-thiazole
Step 1 of 1: Thiamine-phosphate synthase, gene thiE (Pfl01_4946), UniProt Q3K6C1, EC 2.5.1.3
  2-[(2R,5Z)-2-carboxy-4-methylthiazol-5(2H)-ylidene]ethyl phosphate + 4-amino-2-methyl-5-(diphosphooxymethyl)pyrimidine + 2 H(+) = thiamine phosphate + CO2 + diphosphate [RHEA:47844]
  2-(2-carboxy-4-methylthiazol-5-yl)ethyl phosphate + 4-amino-2-methyl-5-(diphosphooxymethyl)pyrimidine + 2 H(+) = thiamine phosphate + CO2 + diphosphate [RHEA:47848]
  4-methyl-5-(2-phosphooxyethyl)-thiazole + 4-amino-2-methyl-5-(diphosphooxymethyl)pyrimidine + H(+) = thiamine phosphate + diphosphate [RHEA:22328]
  Cofactors: Mg(2+)
  Function: Condenses 4-methyl-5-(beta-hydroxyethyl)thiazole monophosphate (THZ-P) and 2-methyl-4-amino-5-hydroxymethyl pyrimidine pyrophosphate (HMP-PP) to form thiamine monophosphate (TMP).
  Evidence for the pathway: by sequence model
